Complex: Protein geranylgeranyl transferase type I complex
Organism: Bos taurus
Complex Portal accession: CPX-2169
Also called: GGTase-I complex; GGTaseI complex; geranylgeranyl-diphosphate:protein-cysteine geranyltransferase; FNTA-PGGT1B complex; FNTA-PGGT1B heterodimer; Type 1 protein geranylgeranyl transferase complex; Type I protein geranylgeranyl transferase complex; PGGTase-I complex
Assembly: Heterodimer

Catalyzes the transfer of a 20-carbon lipid, the geranyl-geranyl moiety, from geranyl-geranyl pyrophosphate to a cysteine at the fourth position from the C-terminus of several proteins having the C-terminal sequence Cys-aliphatic-aliphatic-X (CaaX box). The Zn2+ is required for peptide, but not for isoprenoid, substrate binding. The hydrophobic geranyl-geranyl moiety aids membrane attachment of the target proteins which include many essential signal transduction proteins, including members of the Ras superfamily.

Properties: Consists of an alpha subunit thought to participate in a stable complex with the substrate and a beta subunit that binds the peptide substrate and a zinc ion.

Gene Ontology: CAAX-protein geranylgeranyltransferase activity (GO:0004662); CAAX-protein geranylgeranyltransferase complex (GO:0005953); zinc ion binding (GO:0008270)

Components:
FNTA (Protein farnesyltransferase/geranylgeranyltransferase type-1 subunit alpha, UniProt P29702), 1 copy
PGGT1B (Geranylgeranyl transferase type-1 subunit beta, UniProt Q5EAD5), 1 copy

EC: 2.5.1.59
Rhea reactions: RHEA:21240
ChEMBL targets: CHEMBL2096987
Evidence: biological system reconstruction evidence based on inference from background scientific knowledge used in manual assertion (ECO:0005547)
References: PMID 7651144